Kinetic measurements of one enzymatic reaction
Arabidopsis thaliana: peptide deformylase (EC 3.5.1.88), PDF1B (Q9FUZ2). Source: Distinctive features of the two classes of eukaryotic peptide deformylases (PMID 11733990).
  - forward direction; cofactor Ni2+; rate law Michaelis-Menten; recombinant; pH 7.5, 37 °C; kcat 138 ± 12 s^-1, Km(N-Formyl-Nle-Arg-NH2) 0.0005 ± 0.0001 M
Arabidopsis thaliana: peptide deformylase (EC 3.5.1.88), PDF1A (Q9FV53). Source: Distinctive features of the two classes of eukaryotic peptide deformylases (PMID 11733990).
  - forward direction; cofactor Zn2+; rate law Michaelis-Menten; recombinant; pH 7.5, 37 °C; kcat 5 ± 0.3 s^-1, Km(N-Formyl-Nle-Arg-NH2) 0.00042 ± 7e-05 M

Reaction: H2O + N-Formyl-Nle-Arg-NH2 <-> Formate + Nle-Arg-NH2 (SABIO-RK)
MetaNetX Reaction: MNXR131983